Ligand: Saa3
Organism: Mus musculus
Protein name: Serum amyloid A-3 protein

Receptors in cell-cell communication lists:
- Adra2a (Alpha-2A adrenergic receptor): listed by OmniPath ligrecextra; PMID 32196115
- Fpr-s1 (Formyl peptide receptor-related sequence 1): listed by OmniPath ligrecextra; stimulation; PMID 9892621, 22610094, 26130702
- Fpr1 (N-formyl peptide receptor 1): listed by OmniPath ligrecextra; PMID 10753626
- Fpr2 (Formyl peptide receptor 2): listed by OmniPath ligrecextra; stimulation; PMID 9892621, 22610094, 26130702
- G5E8D5: listed by OmniPath ligrecextra; PMID 32196115
- Mtnr1a (Melatonin receptor type 1A): listed by OmniPath ligrecextra; PMID 32196115
- Scarb1 (Scavenger receptor class B member 1): listed by OmniPath ligrecextra; stimulation; PMID 15576377, 15561721
- Tlr4 (Toll-like receptor 4): listed by ConnectomeDB2025; PMID 23858030